MOB3B (Homo sapiens): relations recorded in Comparative Toxicogenomics Database
Gene-to-gene relations here were derived automatically, often by joining two papers through a shared chemical. They need not mean that one gene acts on the other.

MOB3B has its expression controlled by INS [PMID 28628672]; NOG [PMID 27188386]; PPARA [PMID 19710929]; TGFB1 [PMID 30165855].
MOB3B is affected by 17beta-estradiol [PMID 30165855]; 2,3,7,8-tetrachlorodibenzodioxine [PMID 21570461, 22298810]; 3-isobutyl-1-methyl-7H-xanthine [PMID 28628672]; Copper [PMID 20971185]; N(alpha)-methyl-L-tryptophan [PMID 31054353]; N-methyl-4-phenylpyridinium [PMID 24810058]; aflatoxin B1 [PMID 27153756]; aldehyde [PMID 25014914]; all-trans-retinoic acid [PMID 21934132]; aristolochic acid A [PMID 33212167]; arsenite(3-) [PMID 23974009]; benzo[a]pyrene [PMID 20064835, 21964900, 22316170, 27901495]; benzo[a]pyrene diol epoxide I [PMID 19150397]; bisphenol A [PMID 28628672]; butanal [PMID 26079696]; cisplatin [PMID 27392435]; copper(II) oxide [PMID 22077320]; cyclosporin A [PMID 20106945, 27989131]; dexamethasone [PMID 28628672]; diazinon [PMID 22964155]; disodium selenite [PMID 18175754]; dorsomorphin [PMID 27188386]; entinostat [PMID 26272509, 27188386]; hydroquinone [PMID 31256213]; indometacin [PMID 28628672].
MOB3B is affected by methylmercury chloride [PMID 28001369]; nickel atom [PMID 25583101]; pentanal [PMID 26079696]; perfluorooctane-1-sulfonic acid [PMID 27153767]; pirinixic acid [PMID 19710929]; potassium chromate [PMID 22714537]; progesterone [PMID 20864642, 23018184]; propanal [PMID 26079696]; silicon dioxide [PMID 25895662]; sodium arsenite [PMID 34032870, 36209798]; sulforaphane [PMID 31838189]; trichostatin A [PMID 24935251, 26272509, 27188386]; valproic acid [PMID 23179753, 25979313, 27188386, 28001369, 29154799].